A KEGG ortholog group

[Functional classification]
  KEGG Orthology (KO) > Brite Hierarchies > Protein families: signaling and cellular processes > Prokaryotic defense system
  Prokaryotic defense system > Toxin-antitoxin system (TA system) > Type II TA system > VapC-VapB

Name of this ortholog: ribonuclease VapC35/45/46/47
KEGG ortholog K28275
Symbol: vapC35S
EC: 3.1.-.-

[Genes in model organisms]
  Mycobacterium tuberculosis H37Rv: vapC35, Rv3180c, vapC46, vapC47

[Cross-references]
  COG: COG1848

[References]
  Ramage HR et al. Comprehensive functional analysis of Mycobacterium tuberculosis toxin-antitoxin systems: implications for pathogenesis, stress responses, and evolution. PLoS Genet 5:e1000767 (2009) doi:10.1371/journal.pgen.1000767
